Amino Acids and Derivatives

ModelSEED model template for core metabolism, version 6. Each reaction is followed by the functional roles that bring it into a model.

Sulfate [extracellular] + H+ [extracellular] <=> Sulfate [cytosol] + H+ [cytosol] (rxn05651; conditional)
  requires: Sulfate permease, Pit-type OR Sulfate permease